hsa-miR-449b-3p
Homo sapiens, miRTarBase

Content: experimentally tested microRNA to target interactions; genes are those of the organism named

Weak evidence from HITS-CLIP, PMID 19536157 (12):
BEND3, CD109, FPGS, IL6ST, IQGAP1, JPH1, LGR4, MAP10, MAPK1, PLEKHG4B, VKORC1, XPOT

Weak evidence from HITS-CLIP, PMID 23313552 (4):
- CERK (ceramide kinase)
- CHTOP (chromatin target of PRMT1)
- TMEM127 (transmembrane protein 127)
- PBK (PDZ binding kinase)

Weak evidence from HITS-CLIP, PMID 23706177 (1):
- N4BP2L2 (NEDD4 binding protein 2 like 2)

Weak evidence from HITS-CLIP, PMID 23824327 (25):
ACTR10, CBX5, CRY2, DENND5B, DLG4, DUSP22, FCHSD2, LRP2BP, MFSD2A, MSL1, POFUT4, POTED, PSMD11, PTCH1, RILPL1, SDHAF2, SPECC1, SRRM4, STAG2, SYT5, TCF24, TMEM216, UBE2H, VAMP8, WDR37

Weak evidence from HITS-CLIP, PMID 27418678 (2):
- DCPH1 (damage control phosphatase 1)
- TMEM151B (transmembrane protein 151B)

Weak evidence from HITS-CLIP, PMID 28735896 (1):
- GPER1 (G protein-coupled estrogen receptor 1)

Weak evidence from PAR-CLIP, PMID 20371350 (3):
- CREBRF (CREB3 regulatory factor)
- ARPP19 (cAMP regulated phosphoprotein 19)
- FADS6 (fatty acid desaturase 6)

Weak evidence from PAR-CLIP, PMID 21572407 (3):
- FN3KRP (fructosamine 3 kinase related protein)
- RIMOC1 (RAB7A interacting MON1-CCZ1 complex subunit 1)
- TBX18 (T-box transcription factor 18)

Weak evidence from PAR-CLIP, PMID 22012620 (13):
- ANKRD65 (ankyrin repeat domain 65)
- AP5Z1 (adaptor related protein complex 5 subunit zeta 1)
- BCL2L1 (BCL2 like 1)
- BCL2L2 (BCL2 like 2)
- HCFC2 (host cell factor C2)
- HEPH (hephaestin)
- MPZL3 (myelin protein zero like 3)
- NPPC (natriuretic peptide C)
- OSBPL5 (oxysterol binding protein like 5)
- PNMA5 (PNMA family member 5)
- RAB44 (RAB44, member RAS oncogene family)
- TMED3 (transmembrane p24 trafficking protein 3)
- ZNF76 (zinc finger protein 76)

Weak evidence from PAR-CLIP, PMID 22291592 (3):
- CD300LG (CD300 molecule like family member g)
- DUSP18 (dual specificity phosphatase 18)
- GUSB (glucuronidase beta)

Weak evidence from PAR-CLIP, PMID 23446348 (22):
ABCB11 AP3S2 ARPIN-AP3S2 ASH2L FBXO6 HMX2 HYPK INKA2 IPO9 LRRC27 NCAPD2 NUP50 OSBPL3 POLR3A RAB1A RAB3IP RBM4B SCUBE1 SERF2 SLC46A1 SLC7A5 UBE2G2

Weak evidence from PAR-CLIP, PMID 23592263 (7):
- TSPAN1 (tetraspanin 1)
- DGS2 (DiGeorge syndrome/velocardiofacial syndrome complex 2)
- KANSL1 (KAT8 regulatory NSL complex subunit 1)
- TOR2A (torsin family 2 member A)
- TAGLN2 (transgelin 2)
- TMED10 (transmembrane p24 trafficking protein 10)
- ZBTB40 (zinc finger and BTB domain containing 40)

Weak evidence from PAR-CLIP, PMID 23708386 (1):
NICN1

Weak evidence from PAR-CLIP, PMID 26701625 (11):
- PLD3 (phospholipase D family member 3)
- SMG8 (SMG8 nonsense mediated mRNA decay factor)
- TOMM40 (translocase of outer mitochondrial membrane 40)
- PPP1R18 (protein phosphatase 1 regulatory subunit 18)
- LDLR (low density lipoprotein receptor)
- NEMP2 (nuclear envelope integral membrane protein 2)
- SDC4 (syndecan 4)
- RBFOX2 (RNA binding fox-1 homolog 2)
- PACS1 (phosphofurin acidic cluster sorting protein 1)
- TRIB1 (tribbles pseudokinase 1)
- TGOLN2 (trans-golgi network protein 2)

Weak evidence from PAR-CLIP, PMID 27292025 (9):
- ADAR (adenosine deaminase RNA specific)
- ANKMY1 (ankyrin repeat and MYND domain containing 1)
- ARHGEF39 (Rho guanine nucleotide exchange factor 39)
- CDKN1A (cyclin dependent kinase inhibitor 1A)
- COTL1 (coactosin like F-actin binding protein 1)
- ESR2 (estrogen receptor 2)
- FBXO33 (F-box protein 33)
- POTEG (POTE ankyrin domain family member G)
- POTEM (POTE ankyrin domain family member M)
